Curated chemical-gene interactions, Comparative Toxicogenomics Database (part 2 of 3)
Organism: Homo sapiens

- methylmercuric chloride affects the reaction [[Doxycycline co-treated with the compound co-treated with GDNF protein] affects the methylation of NR4A1 promoter] (PMID 36565944)
- [Estradiol co-treated with the compound co-treated with Medroxyprogesterone Acetate] results in increased expression of GIPC1 mRNA (PMID 20823114)
- [Estradiol co-treated with the compound co-treated with Medroxyprogesterone Acetate] results in increased expression of GPKOW mRNA (PMID 20823114)
- [Estradiol co-treated with the compound co-treated with Medroxyprogesterone Acetate] results in decreased expression of GPNMB mRNA (PMID 20823114)
- KT 5720 inhibits the reaction [the compound results in increased expression of GSTA1 mRNA] (PMID 26049102)
- KT 5720 inhibits the reaction [the compound results in increased expression of GSTA2 mRNA] (PMID 26049102)
- KT 5720 inhibits the reaction [the compound results in increased expression of GSTA3 mRNA] (PMID 26049102)
- KT 5720 inhibits the reaction [the compound results in increased expression of GSTA4 mRNA] (PMID 26049102)
- fluorene-9-bisphenol inhibits the reaction [the compound results in increased expression of HMGCR mRNA] (PMID 35987080)
- [tris(2-butoxyethyl) phosphate co-treated with tri-(2-chloroisopropyl)phosphate co-treated with tris(1,3-dichloro-2-propyl)phosphate co-treated with santicizer 148 co-treated with 2-ethylhexyldiphenylphosphate co-treated with tributyl phosphate] inhibits the reaction [the compound results in increased expression of HMGCR mRNA] (PMID 38603619)
- Azacitidine inhibits the reaction [[Estradiol co-treated with the compound co-treated with Medroxyprogesterone Acetate] results in decreased expression of HOXA1 mRNA] (PMID 20823114)
- [Estradiol co-treated with the compound co-treated with Medroxyprogesterone Acetate] results in decreased expression of HOXA1 mRNA (PMID 20823114)
- fluorene-9-bisphenol inhibits the reaction [the compound results in decreased expression of HSD17B1 mRNA] (PMID 35987080)
- fluorene-9-bisphenol inhibits the reaction [the compound results in increased expression of HSD3B2 mRNA] (PMID 35987080)
- [Estradiol co-treated with the compound co-treated with Medroxyprogesterone Acetate] results in increased expression of HTR1A mRNA (PMID 20823114)
- the compound inhibits the reaction [Lipopolysaccharides results in increased expression of ICAM1 protein] (PMID 12538815)
- N-(2-(4-bromocinnamylamino)ethyl)-5-isoquinolinesulfonamide inhibits the reaction [the compound results in increased expression of ID1 mRNA] (PMID 20522807)
- [Estradiol co-treated with the compound co-treated with Medroxyprogesterone Acetate] results in increased expression of IFRD2 mRNA (PMID 20823114)
- the compound promotes the reaction [IGF1 protein results in increased abundance of Estradiol] (PMID 22798350)
- IGF1 protein promotes the reaction [the compound results in increased abundance of Progesterone] (PMID 22798350)
- Azacitidine inhibits the reaction [[Estradiol co-treated with the compound co-treated with Medroxyprogesterone Acetate] results in increased expression of IGFBP1 mRNA] (PMID 20823114)
- Azacitidine promotes the reaction [[Estradiol co-treated with the compound co-treated with Medroxyprogesterone Acetate] results in increased expression of IGFBP1 protein] (PMID 20823114)
- [the compound co-treated with Medroxyprogesterone Acetate] results in increased expression of IGFBP1 mRNA (PMID 30328349)
- [Estradiol co-treated with the compound co-treated with Medroxyprogesterone Acetate] results in increased expression of IGFBP1 mRNA (PMID 20823114)
- [Estradiol co-treated with the compound co-treated with Medroxyprogesterone Acetate] results in increased expression of IGFBP1 protein (PMID 20823114)
- [Estradiol co-treated with the compound co-treated with Medroxyprogesterone Acetate] results in increased expression of IGFBP3 mRNA (PMID 20823114)
- [Estradiol co-treated with the compound co-treated with Medroxyprogesterone Acetate] results in increased expression of IGFBP4 mRNA (PMID 20823114)
- the compound inhibits the reaction [Ketoconazole inhibits the reaction [IL4 protein results in increased expression of IGHE mRNA]] (PMID 12230500)
- the compound inhibits the reaction [Ketoconazole inhibits the reaction [IL4 protein results in increased expression of IGHE mRNA alternative form]] (PMID 12230500)
- [Estradiol co-treated with the compound co-treated with Medroxyprogesterone Acetate] results in increased expression of IL12B mRNA (PMID 20823114)
- the compound promotes the reaction [IL1B protein results in increased abundance of Nitrites] (PMID 8904084)
- Dipyridamole promotes the reaction [the compound promotes the reaction [IL1B protein results in increased abundance of Nitrites]] (PMID 8904084)
- [Estradiol co-treated with the compound co-treated with Medroxyprogesterone Acetate] results in decreased expression of IL23A mRNA (PMID 20823114)
- the compound inhibits the reaction [Itraconazole results in decreased expression of IL4 mRNA] (PMID 11886533)
- the compound inhibits the reaction [Itraconazole results in decreased secretion of IL4 protein] (PMID 11886533)
- the compound inhibits the reaction [Ketoconazole results in decreased expression of IL4 mRNA] (PMID 11886533)
- the compound inhibits the reaction [Ketoconazole results in decreased secretion of IL4 protein] (PMID 11886533)
- the compound inhibits the reaction [Miconazole results in decreased expression of IL4 mRNA] (PMID 11886533)
- the compound inhibits the reaction [Miconazole results in decreased secretion of IL4 protein] (PMID 11886533)
- the compound inhibits the reaction [Terbinafine results in decreased expression of IL4 mRNA] (PMID 11886533)
- the compound inhibits the reaction [Terbinafine results in decreased secretion of IL4 protein] (PMID 11886533)
- the compound inhibits the reaction [Tolnaftate results in decreased expression of IL4 mRNA] (PMID 11886533)
- the compound inhibits the reaction [Tolnaftate results in decreased secretion of IL4 protein] (PMID 11886533)
- the compound inhibits the reaction [Itraconazole results in decreased expression of IL5 mRNA] (PMID 11886533)
- the compound inhibits the reaction [Itraconazole results in decreased secretion of IL5 protein] (PMID 11886533)
- the compound inhibits the reaction [Ketoconazole results in decreased expression of IL5 mRNA] (PMID 11886533)
- the compound inhibits the reaction [Ketoconazole results in decreased secretion of IL5 protein] (PMID 11886533)
- the compound inhibits the reaction [Miconazole results in decreased expression of IL5 mRNA] (PMID 11886533)
- the compound inhibits the reaction [Miconazole results in decreased secretion of IL5 protein] (PMID 11886533)
- the compound inhibits the reaction [Terbinafine results in decreased expression of IL5 mRNA] (PMID 11886533)
- the compound inhibits the reaction [Terbinafine results in decreased secretion of IL5 protein] (PMID 11886533)
- the compound inhibits the reaction [Tolnaftate results in decreased expression of IL5 mRNA] (PMID 11886533)
- the compound inhibits the reaction [Tolnaftate results in decreased secretion of IL5 protein] (PMID 11886533)
- [the compound co-treated with Theophylline] inhibits the reaction [Lipopolysaccharides results in increased secretion of IL6 protein] (PMID 20388727)
- the compound promotes the reaction [Lipopolysaccharides results in increased expression of IL6 mRNA] (PMID 20388727)
- the compound promotes the reaction [Lipopolysaccharides results in increased secretion of IL6 protein] (PMID 20388727)
- [Estradiol co-treated with the compound co-treated with Medroxyprogesterone Acetate] results in increased expression of INTS7 mRNA (PMID 20823114)
- [Estradiol co-treated with the compound co-treated with Medroxyprogesterone Acetate] results in increased expression of IRF9 mRNA (PMID 20823114)
- [Estradiol co-treated with the compound co-treated with Medroxyprogesterone Acetate] results in decreased expression of ISG20L2 mRNA (PMID 20823114)
- [Estradiol co-treated with the compound co-treated with Medroxyprogesterone Acetate] results in decreased expression of ITGB1 mRNA (PMID 20823114)
- [Estradiol co-treated with the compound co-treated with Medroxyprogesterone Acetate] results in decreased expression of ITIH5 mRNA (PMID 20823114)
- KT 5720 inhibits the reaction [the compound results in increased expression of JUN protein] (PMID 26049102)
- KT 5720 inhibits the reaction [the compound results in increased expression of JUN protein modified form] (PMID 26049102)
- [Estradiol co-treated with the compound co-treated with Medroxyprogesterone Acetate] results in decreased expression of KCNC4 mRNA (PMID 20823114)
- Azacitidine inhibits the reaction [[Estradiol co-treated with the compound co-treated with Medroxyprogesterone Acetate] results in decreased expression of KRT8 mRNA] (PMID 20823114)
- [Estradiol co-treated with the compound co-treated with Medroxyprogesterone Acetate] results in decreased expression of KRT8 mRNA (PMID 20823114)
- [Estradiol co-treated with the compound co-treated with Medroxyprogesterone Acetate] results in increased expression of LAMB2 mRNA (PMID 20823114)
- [Estradiol co-treated with the compound co-treated with Medroxyprogesterone Acetate] results in increased expression of LDHA mRNA (PMID 20823114)
- [Estradiol co-treated with the compound co-treated with Medroxyprogesterone Acetate] results in decreased expression of LGALS3 mRNA (PMID 20823114)
- [Estradiol co-treated with the compound co-treated with Medroxyprogesterone Acetate] results in increased expression of LPAR3 mRNA (PMID 20823114)
- [Estradiol co-treated with the compound co-treated with Medroxyprogesterone Acetate] results in increased expression of LTBP1 mRNA (PMID 20823114)
- [Estradiol co-treated with the compound co-treated with Medroxyprogesterone Acetate] results in decreased expression of MAP1A mRNA (PMID 20823114)
- [Estradiol co-treated with the compound co-treated with Medroxyprogesterone Acetate] results in increased expression of MAP4K4 mRNA (PMID 20823114)
- [1-Methyl-3-isobutylxanthine co-treated with the compound] results in increased activity of MAPK1 protein (PMID 8526880)
- 3-(2-hydroxy-4-(1,1-dimethylheptyl)phenyl)-4-(3-hydroxypropyl)cyclohexanol promotes the reaction [[1-Methyl-3-isobutylxanthine co-treated with the compound] results in increased activity of MAPK1 protein] (PMID 8526880)
- [1-Methyl-3-isobutylxanthine co-treated with the compound] results in increased activity of MAPK3 protein (PMID 8526880)
- 3-(2-hydroxy-4-(1,1-dimethylheptyl)phenyl)-4-(3-hydroxypropyl)cyclohexanol promotes the reaction [[1-Methyl-3-isobutylxanthine co-treated with the compound] results in increased activity of MAPK3 protein] (PMID 8526880)
- [Estradiol co-treated with the compound co-treated with Medroxyprogesterone Acetate] results in increased expression of MGAT4B mRNA (PMID 20823114)
- [the compound co-treated with Medroxyprogesterone Acetate] results in decreased expression of MIR27B mRNA (PMID 30328349)
- [Estradiol co-treated with the compound co-treated with Medroxyprogesterone Acetate] results in increased expression of MMP2 mRNA (PMID 20823114)
- [Estradiol co-treated with the compound co-treated with Medroxyprogesterone Acetate] results in decreased expression of MTHFD2 mRNA (PMID 20823114)
- [Estradiol co-treated with the compound co-treated with Medroxyprogesterone Acetate] results in decreased expression of MTR mRNA (PMID 20823114)
- [Estradiol co-treated with the compound co-treated with Medroxyprogesterone Acetate] results in decreased expression of MUC12 mRNA (PMID 20823114)
- [Estradiol co-treated with the compound co-treated with Medroxyprogesterone Acetate] results in decreased expression of MYH9 mRNA (PMID 20823114)
- [Estradiol co-treated with the compound co-treated with Medroxyprogesterone Acetate] results in decreased expression of MYL12A mRNA (PMID 20823114)
- [Estradiol co-treated with the compound co-treated with Medroxyprogesterone Acetate] results in decreased expression of MYL12B mRNA (PMID 20823114)
- [Estradiol co-treated with the compound co-treated with Medroxyprogesterone Acetate] results in decreased expression of MYLK mRNA (PMID 20823114)
- [Estradiol co-treated with the compound co-treated with Medroxyprogesterone Acetate] results in decreased expression of MYOF mRNA (PMID 20823114)
- [Estradiol co-treated with the compound co-treated with Medroxyprogesterone Acetate] results in decreased expression of NCF1 mRNA (PMID 20823114)
- [Estradiol co-treated with the compound co-treated with Medroxyprogesterone Acetate] results in increased expression of NDST1 mRNA (PMID 20823114)
- bisphenol A affects the reaction [the compound affects the expression of NEUROG1 mRNA] (PMID 31400064)
- bisphenol A affects the reaction [the compound affects the expression of NEUROG1 protein] (PMID 31400064)
- Methylmercury Compounds affects the reaction [the compound affects the expression of NEUROG1 mRNA] (PMID 31400064)
- Methylmercury Compounds affects the reaction [the compound affects the expression of NEUROG1 protein] (PMID 31400064)
- Paraquat affects the reaction [the compound affects the expression of NEUROG1 mRNA] (PMID 31400064)
- Paraquat affects the reaction [the compound affects the expression of NEUROG1 protein] (PMID 31400064)
- [Estradiol co-treated with the compound co-treated with Medroxyprogesterone Acetate] results in decreased expression of NEXN mRNA (PMID 20823114)
- [Estradiol co-treated with the compound co-treated with Medroxyprogesterone Acetate] results in decreased expression of NOM1 mRNA (PMID 20823114)
- [Estradiol co-treated with the compound co-treated with Medroxyprogesterone Acetate] results in increased expression of NPHP1 mRNA (PMID 20823114)
- [Estradiol co-treated with the compound co-treated with Medroxyprogesterone Acetate] results in decreased expression of NPTXR mRNA (PMID 20823114)
- [Estradiol co-treated with the compound co-treated with Medroxyprogesterone Acetate] results in decreased expression of NR2F1 mRNA (PMID 20823114)
- fluorene-9-bisphenol inhibits the reaction [the compound results in increased expression of NR5A1 mRNA] (PMID 35987080)
- fluorene-9-bisphenol inhibits the reaction [the compound results in increased expression of NR5A1 protein] (PMID 35987080)
- [Estradiol co-treated with the compound co-treated with Medroxyprogesterone Acetate] results in decreased expression of NRIP1 mRNA (PMID 20823114)
- [Estradiol co-treated with the compound co-treated with Medroxyprogesterone Acetate] results in increased expression of NT5E mRNA (PMID 20823114)
- [Estradiol co-treated with the compound co-treated with Medroxyprogesterone Acetate] results in decreased expression of NTS mRNA (PMID 20823114)
- [Estradiol co-treated with the compound co-treated with Medroxyprogesterone Acetate] results in decreased expression of NUP155 mRNA (PMID 20823114)
- [Estradiol co-treated with the compound co-treated with Medroxyprogesterone Acetate] results in increased expression of OGFRL1 mRNA (PMID 20823114)
- [Estradiol co-treated with the compound co-treated with Medroxyprogesterone Acetate] results in increased expression of OR8B8 mRNA (PMID 20823114)
- [Estradiol co-treated with the compound co-treated with Medroxyprogesterone Acetate] results in increased expression of P4HB mRNA (PMID 20823114)
- [Estradiol co-treated with the compound co-treated with Medroxyprogesterone Acetate] results in decreased expression of PAEP mRNA (PMID 20823114)
- [Estradiol co-treated with the compound co-treated with Medroxyprogesterone Acetate] results in increased expression of PALM2AKAP2 mRNA (PMID 20823114)
- bisphenol A affects the reaction [the compound affects the expression of PAX6 mRNA] (PMID 31400064)
- bisphenol A affects the reaction [the compound affects the expression of PAX6 protein] (PMID 31400064)
- Methylmercury Compounds affects the reaction [the compound affects the expression of PAX6 mRNA] (PMID 31400064)
- Methylmercury Compounds affects the reaction [the compound affects the expression of PAX6 protein] (PMID 31400064)
- Paraquat affects the reaction [the compound affects the expression of PAX6 mRNA] (PMID 31400064)
- Paraquat affects the reaction [the compound affects the expression of PAX6 protein] (PMID 31400064)
- [Estradiol co-treated with the compound co-treated with Medroxyprogesterone Acetate] results in decreased expression of PCDH18 mRNA (PMID 20823114)
- [Estradiol co-treated with the compound co-treated with Medroxyprogesterone Acetate] results in decreased expression of PCDHB4 mRNA (PMID 20823114)
- [Estradiol co-treated with the compound co-treated with Medroxyprogesterone Acetate] results in increased expression of PDK1 mRNA (PMID 20823114)
- [Estradiol co-treated with the compound co-treated with Medroxyprogesterone Acetate] results in increased expression of PGRMC2 mRNA (PMID 20823114)
- [Estradiol co-treated with the compound co-treated with Medroxyprogesterone Acetate] results in decreased expression of PITPNC1 mRNA (PMID 20823114)
- [Estradiol co-treated with the compound co-treated with Medroxyprogesterone Acetate] results in increased expression of PKD2L1 mRNA (PMID 20823114)
- [Estradiol co-treated with the compound co-treated with Medroxyprogesterone Acetate] results in increased expression of PLAT mRNA (PMID 20823114)
- [Estradiol co-treated with the compound co-treated with Medroxyprogesterone Acetate] results in increased expression of PLEKHG3 mRNA (PMID 20823114)
- [Estradiol co-treated with the compound co-treated with Medroxyprogesterone Acetate] results in decreased expression of PLS3 mRNA (PMID 20823114)
- the compound results in increased expression of and results in increased activity of PNPLA6 protein (PMID 20380879)
- Cycloheximide inhibits the reaction [the compound results in increased activity of PNPLA6 protein] (PMID 20380879)
- bisphenol A affects the reaction [the compound affects the expression of POU5F1 mRNA] (PMID 31400064)
- bisphenol A affects the reaction [the compound affects the expression of POU5F1 protein] (PMID 31400064)
- Methylmercury Compounds affects the reaction [the compound affects the expression of POU5F1 mRNA] (PMID 31400064)
- Methylmercury Compounds affects the reaction [the compound affects the expression of POU5F1 protein] (PMID 31400064)
- Paraquat affects the reaction [the compound affects the expression of POU5F1 mRNA] (PMID 31400064)
- Paraquat affects the reaction [the compound affects the expression of POU5F1 protein] (PMID 31400064)
- [Estradiol co-treated with the compound co-treated with Medroxyprogesterone Acetate] results in decreased expression of PPIA mRNA (PMID 20823114)
- [Estradiol co-treated with the compound co-treated with Medroxyprogesterone Acetate] results in decreased expression of PPIAL4A mRNA (PMID 20823114)
- [the compound co-treated with Medroxyprogesterone Acetate] results in increased expression of PRL mRNA (PMID 30328349)
- [Estradiol co-treated with the compound co-treated with Medroxyprogesterone Acetate co-treated with Azacitidine] results in increased expression of PRL mRNA (PMID 20823114)
- [Estradiol co-treated with the compound co-treated with Medroxyprogesterone Acetate co-treated with Azacitidine] results in increased expression of PRL protein (PMID 20823114)
- [Estradiol co-treated with the compound co-treated with Medroxyprogesterone Acetate] results in increased expression of PRL mRNA (PMID 20823114)
- [Estradiol co-treated with the compound co-treated with Medroxyprogesterone Acetate] results in increased expression of PRL protein (PMID 20823114)
- [Medroxyprogesterone Acetate co-treated with the compound] results in increased secretion of PRL protein (PMID 36682589)
- [Estradiol co-treated with the compound co-treated with Medroxyprogesterone Acetate] results in decreased expression of PRSS12 mRNA (PMID 20823114)
- the compound inhibits the reaction [Ketoconazole inhibits the reaction [Dinoprostone results in increased expression of PTGS2 mRNA]] (PMID 12164941)
- the compound inhibits the reaction [Ketoconazole inhibits the reaction [Dinoprostone results in increased expression of PTGS2 protein]] (PMID 12164941)
- the compound promotes the reaction [Lipopolysaccharides results in increased expression of PTGS2 mRNA] (PMID 11095985)
- [Estradiol co-treated with the compound co-treated with Medroxyprogesterone Acetate] results in increased expression of PTK7 mRNA (PMID 20823114)
- [Estradiol co-treated with the compound co-treated with Medroxyprogesterone Acetate] results in increased expression of PTPA mRNA (PMID 20823114)
- [Estradiol co-treated with the compound co-treated with Medroxyprogesterone Acetate] results in increased expression of RAB1B mRNA (PMID 20823114)
- [Estradiol co-treated with the compound co-treated with Medroxyprogesterone Acetate] results in increased expression of RAB31 mRNA (PMID 20823114)
- [Estradiol co-treated with the compound co-treated with Medroxyprogesterone Acetate] results in decreased expression of RAN mRNA (PMID 20823114)
- [Estradiol co-treated with the compound co-treated with Medroxyprogesterone Acetate] results in decreased expression of RET mRNA (PMID 20823114)
- [Estradiol co-treated with the compound co-treated with Medroxyprogesterone Acetate] results in decreased expression of RGS10 mRNA (PMID 20823114)
- [Estradiol co-treated with the compound co-treated with Medroxyprogesterone Acetate] results in decreased expression of RHOBTB3 mRNA (PMID 20823114)
- [Estradiol co-treated with the compound co-treated with Medroxyprogesterone Acetate] results in increased expression of RIN1 mRNA (PMID 20823114)
- [Estradiol co-treated with the compound co-treated with Medroxyprogesterone Acetate] results in decreased expression of RPL5P29 mRNA (PMID 20823114)

Compound: Bucladesine (MeSH D003994)
